Pathway figure: Annotated map of EM on PCa-related signaling pathways
Paper: Systematically investigate the mechanism underlying the therapeutic effect of emodin in treatment of prostate cancer. Gang Yuan, et al. Discov Oncol. 2025 Dec;16(NA). PMC11950527, F3
Possible Homo sapiens genes, matched automatically to the figure's text: FLT3, CD4, CUL2, POLK, FADD, TRAF3, TAB2, TRAF2, USP25, CCL20, CCL7, CCL2, LCN2, S100A7, MMP3, MMP13, 100187907, TH

Caption: Annotated map of EM on PCa-related signaling pathways. A Cancer signaling pathway. B 1L-17 signaling pathway
